MNXR145503: maltose O-acetyltransferase

Reaction: acetyl-CoA + D-maltose = CoA + Acetyl-maltose
Not balanced or not checked.
Compounds:
- acetyl-CoA (MNXM1104266; chebi:57288), C23H34N7O17P3S, charge -4, SMILES CC(=O)SCCNC(=O)CCNC(=O)[C@H](O)C(C)(C)COP(=O)([O-])OP(=O)([O-])OC[C@H]1O[C@@H](N2C=NC3=C2N=CN=C3N)[C@H](O)[C@@H]1OP(=O)([O-])[O-]
- D-maltose (MNXM1106000; chebi:17306), C12H22O11, charge 0, SMILES OC[C@H]1O[C@H](O[C@H]2[C@H](O)[C@@H](O)C(O)O[C@@H]2CO)[C@H](O)[C@@H](O)[C@@H]1O
- CoA (MNXM727276; chebi:57287), C21H32N7O16P3S, charge -4, SMILES CC(C)(COP(=O)([O-])OP(=O)([O-])OC[C@H]1O[C@@H](N2C=NC3=C2N=CN=C3N)[C@H](O)[C@@H]1OP(=O)([O-])[O-])[C@@H](O)C(=O)NCCC(=O)NCCS
- Acetyl-maltose (MNXM730609; keggG:G10592)
EC numbers: 2.3.1.79 (maltose O-acetyltransferase)

The same reaction in each source database:
- KEGG R06251: Acetyl-CoA + Maltose <=> CoA + Acetyl-maltose
